Sorbitol dehydrogenase (gene SORD, UniProt Q00796, HMDBP00506, locus 15q15.3); also called L-iditol 2-dehydrogenase

Organism: Homo sapiens
EC: 1.1.1.-, 1.1.1.4, 1.1.1.14, 1.1.1.56, 1.1.1.9
General function: Involved in zinc ion binding
Specific function: Converts sorbitol to fructose. Part of the polyol pathway that plays an important role in sperm physiology. May play a role in the sperm motility by providing an energetic source for sperm (By similarity).
Domains: ADH_zinc_N (PF00107), ADH_N (PF08240)

Reactions:
reaction R00875 (experimental data)

Associated metabolites:
Sorbitol; D-Fructose; NAD; NADH; L-Sorbose; L-Iditol; Propyl alcohol; 1-Butanol; Isobutanol; 1-Pentanol; 1-Hexanol; Isopropyl alcohol; Hydrogen Ion; Xylitol

Pathways:
Fructose and mannose metabolism (map00051); Fructose and mannose metabolism (map00051); Fructose intolerance, hereditary (SMP00725); Fructosuria (SMP00561)

Gene Ontology:
Biological process: glucose metabolic process; sorbitol catabolic process; L-xylitol catabolic process; fructose biosynthetic process; sperm motility
Cellular component: motile cilium; flagellum; extracellular space; membrane; mitochondrial membrane
Function: oxidoreductase activity; zinc ion binding; transition metal ion binding; catalytic activity; binding; metal ion binding; cation binding; ion binding
Molecular function: NAD binding; zinc ion binding; L-iditol 2-dehydrogenase activity; metal ion binding; carbohydrate binding
Process: metabolic process; oxidation reduction

References:
PMID 14702039, PMID 15489334, PMID 19413330, PMID 12665801, PMID 16572171, PMID 8088829, PMID 7782086, PMID 9183016, PMID 2691249, PMID 12962626